Reaction: CO2 (MNXM13) + CoA (MNXM727276) + NH4(+) (MNXM729302) + cyclohexane-1,4-dione (MNXM8475) = H(+) (MNXM1) + 2-amino-5-oxocyclohex-1-enecarbonyl-CoA (MNXM732203) + 2 H2O (WATER)
Mass and charge balanced.
Compounds:
- CO2 (MNXM13; chebi:16526), CO2, charge 0, SMILES O=C=O
- CoA (MNXM727276; chebi:57287), C21H32N7O16P3S, charge -4, SMILES CC(C)(COP(=O)([O-])OP(=O)([O-])OC[C@H]1O[C@@H](N2C=NC3=C2N=CN=C3N)[C@H](O)[C@@H]1OP(=O)([O-])[O-])[C@@H](O)C(=O)NCCC(=O)NCCS
- NH4(+) (MNXM729302; chebi:28938), H4N, charge 1, SMILES [H][N+]([H])([H])[H]
- cyclohexane-1,4-dione (MNXM8475; chebi:28286), C6H8O2, charge 0, SMILES O=C1CCC(=O)CC1
- H(+) (MNXM1; mnx:PROTON), H, charge 1, SMILES [H+]
- 2-amino-5-oxocyclohex-1-enecarbonyl-CoA (MNXM732203; chebi:58410), C28H39N8O18P3S, charge -4, SMILES CC(C)(COP(=O)([O-])OP(=O)([O-])OC[C@H]1O[C@@H](N2C=NC3=C2N=CN=C3N)[C@H](O)[C@@H]1OP(=O)([O-])[O-])[C@@H](O)C(=O)NCCC(=O)NCCSC(=O)C1=C(N)CCC(=O)C1
- H2O (WATER; mnx:WATER), H2O, charge 0, SMILES [H]O[H]

The same reaction in each source database:
- KEGG: 2-Amino-5-oxocyclohex-1-enecarbonyl-CoA + 2 H2O <=> 1,4-Cyclohexanedione + Ammonia + CO2 + CoA
- ModelSEED: 2 H2O + H+ + 2-Amino-5-oxo-cyclohex-1-enecarboxy-CoA = CoA + CO2 + NH3 + 1,4-Cyclohexanedione

Names: R05546

Source identifiers: KEGG R05546, ModelSEED rxn03835
MetaNetX MNXR109673
